Reaction: H2O + O-Phospho-4-hydroxy-L-threonine <-> Phosphate + 4-Hydroxy-L-threonine (SABIO-RK)
Pathways: Vitamin B6 metabolism
KEGG Reaction: R05086